NDOR1 (Homo sapiens): relations recorded in Comparative Toxicogenomics Database
Pathway Commons computed the links between genes from records about chemicals. Many just mean that two genes share a chemical or a treatment in the cited papers.

NDOR1 has its state changed by ABCC1 [PMID 12018890, 23052202, 26598702]; AQP9 [PMID 15336539, 16968895, 19100828, 23563754, 25953102, 26598702]; CSF3 [PMID 22940758, 26598702]; SLC2A1 [PMID 17064664, 26598702].
NDOR1 is affected by (+)-catechin [PMID 24763279]; 4,4'-sulfonyldiphenol [PMID 31601247]; Arsenic Trioxide [PMID 26598702]; aflatoxin B1 [PMID 27153756, 30157460]; aldehyde [PMID 25014914]; aristolochic acid A [PMID 33212167]; benzo[a]pyrene [PMID 27901495]; disodium selenite [PMID 18175754]; niclosamide [PMID 36318118]; ozone [PMID 35430440]; sunitinib [PMID 31533062]; testosterone [PMID 33359661]; valproic acid [PMID 29154799].